CD44 variant-xCT axis-mediated ROS regulation determines the malignant transformation of gastric epithelial cells showing CagA accumulation
Therapeutic strategies of drug repositioning targeting autophagy to induce cancer cell death: from pathophysiology to treatment. Go J. Yoshida. J Hematol Oncol. 2017;10:67. PMC5345270, F3

CD44 variant-xCT axis-mediated ROS regulation determines the malignant transformation of gastric epithelial cells showing CagA accumulation. Stabilization of xCT (cystine/glutamate antiporter) at the cell membrane in gastric epithelial stem cells due to high CD44v8-10 expression promotes glutathione synthesis, thereby inactivating the Akt signaling pathway. Phosphorylated Akt in CD44v-negative cells induces ubiquitin-proteasome-dependent degradation of p53 in the cytoplasm. Activated Akt signal transduction in non-cancer stem-like cells expressing the standard isoform of CD44 exhibit selective autophagy-mediated degradation of CagA. CagA is translocated from H. pylori via type IV secretion channels, and importantly, accumulation of this pathogenic protein in CD44v-expressing cancer stem-like cells leads to carcinogenesis and maintenance of “stemness.” Note that the red bar shows the relatively high level, while the blue bar indicates the low level
